Curated chemical-gene interactions, Comparative Toxicogenomics Database
Organism: Ruditapes decussatus

The compound results in increased expression of protein:
- GDI1 (PMID 19716188)

Compound: Cadmium (MeSH D002104)
